Compound: Dimethylamphetamine
KEGG compound C22825
Also called: 1-Phenyl-2-dimethylaminopropane

Properties:
  Formula: C11H17N
  Exact mass: 163.1361
  Mol weight: 163.26

Classification:
  Narcotics and psychotropics in Japan [br08308.html] > Stimulants by Control Act Article 2 Appended Table and Cabinet Order

Cross-references:
  CAS: 4075-96-1
  PubChem: 497620180
